A drug

## Properties
- Formula: C22H31NO3. HCl
- Exact mass: 393.2071
- Mol weight: 393.95

## Efficacy
- Antipollakisuria, Overactive bladder agent, Muscarinic acetylcholine receptor antagonist

## Pathways of the targets
- Calcium signaling pathway (hsa04020)
- Neuroactive ligand-receptor interaction (hsa04080)
- Cholinergic synapse (hsa04725)

## Metabolism
- Enzyme: CYP3A4, CYP3A5

## Class
- Neuropsychiatric agent
- DG01491  Muscarinic cholinergic receptor antagonist
- Metabolizing enzyme substrate
- DG01633  CYP3A/CYP3A4 substrate
- DG02913  CYP3A4 substrate
- DG02925  CYP3A5 substrate

The drug described above: Oxybutynin chloride (USP)
KEGG drug D00722
Also called: Oxybutynin hydrochloride (JP19); Ditropan (TN); Gelnique (TN)

## Products
- OXYBUTYNIN (A-S Medication Solutions), OXYBUTYNIN (NCS HealthCare of KY), OXYBUTYNIN (NCS HealthCare of KY), OXYBUTYNIN (Redpharm Drug), OXYBUTYNIN (Zydus Lifesciences Limited), OXYBUTYNIN (Zydus Pharmaceuticals USA), OXYBUTYNIN CHLORIDE (A-S Medication Solutions), OXYBUTYNIN CHLORIDE (A-S Medication Solutions), OXYBUTYNIN CHLORIDE (A-S Medication Solutions), OXYBUTYNIN CHLORIDE (A-S Medication Solutions), OXYBUTYNIN CHLORIDE (A-S Medication Solutions), OXYBUTYNIN CHLORIDE (A-S Medication Solutions), OXYBUTYNIN CHLORIDE (A-S Medication Solutions), OXYBUTYNIN CHLORIDE (A-S Medication Solutions), OXYBUTYNIN CHLORIDE (A-S Medication Solutions), OXYBUTYNIN CHLORIDE (A-S Medication Solutions), OXYBUTYNIN CHLORIDE (ANI Pharmaceuticals), OXYBUTYNIN CHLORIDE (ATLANTIC BIOLOGICALS CORP.), OXYBUTYNIN CHLORIDE (Accord Healthcare), OXYBUTYNIN CHLORIDE (Advagen Pharma Limited), OXYBUTYNIN CHLORIDE (Ajanta Pharma USA), OXYBUTYNIN CHLORIDE (American Health Packaging), OXYBUTYNIN CHLORIDE (American Health Packaging), OXYBUTYNIN CHLORIDE (Amneal Pharmaceuticals LLC), OXYBUTYNIN CHLORIDE (Aphena Pharma Solutions - Tennessee), OXYBUTYNIN CHLORIDE (Aphena Pharma Solutions - Tennessee), OXYBUTYNIN CHLORIDE (Aphena Pharma Solutions - Tennessee), OXYBUTYNIN CHLORIDE (Aphena Pharma Solutions - Tennessee), OXYBUTYNIN CHLORIDE (Aphena Pharma Solutions - Tennessee), OXYBUTYNIN CHLORIDE (Aphena Pharma Solutions - Tennessee), OXYBUTYNIN CHLORIDE (AvKARE), OXYBUTYNIN CHLORIDE (AvKARE), OXYBUTYNIN CHLORIDE (AvPAK), OXYBUTYNIN CHLORIDE (Bryant Ranch Prepack), OXYBUTYNIN CHLORIDE (Bryant Ranch Prepack), OXYBUTYNIN CHLORIDE (Bryant Ranch Prepack), OXYBUTYNIN CHLORIDE (Bryant Ranch Prepack), OXYBUTYNIN CHLORIDE (Bryant Ranch Prepack), OXYBUTYNIN CHLORIDE (Bryant Ranch Prepack), OXYBUTYNIN CHLORIDE (Bryant Ranch Prepack), OXYBUTYNIN CHLORIDE (Cardinal Health 107), OXYBUTYNIN CHLORIDE (Chartwell Governmental & Specialty RX), OXYBUTYNIN CHLORIDE (Chartwell RX), OXYBUTYNIN CHLORIDE (Chartwell RX), OXYBUTYNIN CHLORIDE (Coupler LLC), OXYBUTYNIN CHLORIDE (Coupler LLC), OXYBUTYNIN CHLORIDE (Coupler LLC), OXYBUTYNIN CHLORIDE (DIRECT RX), OXYBUTYNIN CHLORIDE (Golden State Medical Supply), OXYBUTYNIN CHLORIDE (Heritage Pharmaceuticals Inc. d/b/a Avet Pharmaceuticals), OXYBUTYNIN CHLORIDE (Heritage Pharmaceuticals Inc. d/b/a Avet Pharmaceuticals), OXYBUTYNIN CHLORIDE (KVK-Tech), OXYBUTYNIN CHLORIDE (Lannett Company), OXYBUTYNIN CHLORIDE (Lannett Company), OXYBUTYNIN CHLORIDE (Leading Pharma), OXYBUTYNIN CHLORIDE (Major Pharmaceuticals), OXYBUTYNIN CHLORIDE (Major Pharmaceuticals), OXYBUTYNIN CHLORIDE (NCS HealthCare of KY), OXYBUTYNIN CHLORIDE (Northwind Health Company), OXYBUTYNIN CHLORIDE (Northwind Health Company), OXYBUTYNIN CHLORIDE (NuCare Pharmaceuticals), OXYBUTYNIN CHLORIDE (PD-Rx Pharmaceuticals), OXYBUTYNIN CHLORIDE (PD-Rx Pharmaceuticals), OXYBUTYNIN CHLORIDE (PD-Rx Pharmaceuticals), OXYBUTYNIN CHLORIDE (PD-Rx Pharmaceuticals), OXYBUTYNIN CHLORIDE (PD-Rx Pharmaceuticals), OXYBUTYNIN CHLORIDE (PD-Rx Pharmaceuticals), OXYBUTYNIN CHLORIDE (PD-Rx Pharmaceuticals), OXYBUTYNIN CHLORIDE (Preferred Pharmaceuticals), OXYBUTYNIN CHLORIDE (Proficient Rx LP), OXYBUTYNIN CHLORIDE (Proficient Rx LP), OXYBUTYNIN CHLORIDE (Proficient Rx LP), OXYBUTYNIN CHLORIDE (REMEDYREPACK), OXYBUTYNIN CHLORIDE (RISING PHARMA HOLDINGS), OXYBUTYNIN CHLORIDE (RISING PHARMA HOLDINGS), OXYBUTYNIN CHLORIDE (Redpharm Drug), OXYBUTYNIN CHLORIDE (Rising Pharma Holdings), OXYBUTYNIN CHLORIDE (Strides Pharma Science Limited), OXYBUTYNIN CHLORIDE (Strides Pharma Science Limited), OXYBUTYNIN CHLORIDE (Teva Pharmaceuticals USA), OXYBUTYNIN CHLORIDE (TruPharma LLC), OXYBUTYNIN CHLORIDE (Upsher-Smith Laboratories), OXYBUTYNIN CHLORIDE (VERITYRX), OXYBUTYNIN CHLORIDE (direct rx)

## Classification
- Anatomical Therapeutic Chemical (ATC) classification > G GENITO URINARY SYSTEM AND SEX HORMONES > G04 UROLOGICALS > G04B UROLOGICALS > G04BD Drugs for urinary frequency and incontinence > G04BD04 Oxybutynin
- USP drug classification > Genitourinary Agents > Antispasmodics, Urinary > Cholinergic Muscarinic Antagonists > Oxybutynin
- Therapeutic category of drugs in Japan > 1  Agents affecting nervous system and sensory organs > 12  Agents affecting peripheral nervous system > 125  Diaphoretics, anhidrotics > 1259  Others
- Therapeutic category of drugs in Japan > 2  Agents affecting individual organs > 25  Urogenital and anal organ agents > 259  Miscellaneous > 2590  Miscellaneous
- Drug groups > Neuropsychiatric agent > DG01491  Muscarinic cholinergic receptor antagonist > DG00478  Oxybutynin
- Drug groups > Metabolizing enzyme substrate > DG01633  CYP3A/CYP3A4 substrate > DG02913  CYP3A4 substrate > DG00478  Oxybutynin
- Drug groups > Metabolizing enzyme substrate > DG02925  CYP3A5 substrate > DG00478  Oxybutynin
- Target-based classification of drugs > G Protein-coupled receptors > Rhodopsin family > Acetylcholine (muscarinic) > CHRM
- Drugs listed in the Japanese Pharmacopoeia > Chemicals
- Drug metabolizing enzymes and transporters [br08309.html] > Drug metabolizing enzymes

## Comment
- Therapeutic category: 1259 2590
- ATC code: G04BD04
- Chemical structure group: DG00478
- Product (DG00478): D00465<US> D00722<JP/US>

## Cross-references
- CAS: 1508-65-2
- PubChem: 7847787
- ChEBI: 7857
- LigandBox: D00722
- J-GLOBAL: J244.850E
